# Epimestrol
KEGG compound C14593
Also called: 3-Methoxy-17-epiestriol; 3-Methoxyestra-1,3,5(10)-triene-16alpha,17alpha-diol

Properties
Formula: C19H26O3
Exact mass: 302.1882
Mol weight: 302.4079

Comment
Same as: D04021

Cross-references
CAS: 7004-98-0
PubChem: 17395593
ChEBI: 34738
NIKKAJI: J8.873K
